A KEGG ortholog group

Pathways:
IgSF CAM signaling (map04517)

Functional classification:
KEGG Orthology (KO) > Brite Hierarchies > Protein families: signaling and cellular processes > Cell adhesion molecules
KEGG Orthology (KO) > Brite Hierarchies > Protein families: signaling and cellular processes > CD molecules
Cell adhesion molecules > Immunoglobulin superfamily > SLAM/CD2 family
CD molecules > Proteins

Name of this ortholog: SLAM family member 7
KEGG ortholog K06733
Symbol: SLAMF7, CD319

Genes in model organisms:
Homo sapiens (human): SLAMF7
Mus musculus (house mouse): Slamf7
Rattus norvegicus (rat): Slamf7

References:
Murphy JJ et al. A novel immunoglobulin superfamily receptor (19A) related to CD2 is expressed on activated lymphocytes and promotes homotypic B-cell adhesion. Biochem J 361:431-6 (2002) doi:10.1042/bj3610431
